A KEGG ortholog group

Name of this ortholog: placenta-specific protein 1
KEGG ortholog K25718
Symbol: PLAC1

## Genes in model organisms
- Homo sapiens (human): PLAC1
